Metabolic pathway for disulfiram in humans
Disulfiram Metabolite S-Methyl-N, N-Diethylthiocarbamate Quantitation in Human Plasma with Reverse Phase Ultra Performance Liquid Chromatography and Mass Spectrometry. Jill Hochreiter, et al. J Chromatogr B Analyt Technol Biomed Life Sci. ;897:80-84. PMC3348964, F1

Candidate Homo sapiens genes, from OCR of the figure and alias matching: CS, AN, LZTR1, MOS, WAS, CYP3A4
